Organism: Homo sapiens
Category: Drug Action

Compounds and other labels in the diagram
Sulfate

Pathway: Ferric sulfate Drug Metabolism Action Pathway (PW146280)